Fatty acid biosynthesis in Ligilactobacillus salivarius DSM 20555 = ATCC 11741
Subsystem of Koduru2022 - Lactobacillus salivarius ATCC 11741 (BioModels MODEL2210190008), a genome-scale metabolic model of Ligilactobacillus salivarius DSM 20555 = ATCC 11741. It holds 69 reactions and 16 genes.

reaction | equation | compartment | EC | gene rule | PMID
3HAD100: 3R 3 Hydroxybutanoyl acyl carrier protein hydro lyase | (R)-3-Hydroxydecanoyl-[acyl-carrier protein] => H2O + Trans-Dec-2-enoyl-[acyl-carrier protein] | cytoplasm | 4.2.1.60 | COBRAProtein4 or COBRAProtein3 | -
EAR100x: Decanoyl acyl carrier proteinmalonyl CoA C acyltransferase | H+ + NADPH + Trans-Dec-2-enoyl-[acyl-carrier protein] => Decanoyl-ACP (n-C10:0ACP) + NADP+ | cytoplasm | 1.3.1.9 | COBRAProtein171 | -
3OAS120: Decanoyl acyl carrier proteinmalonyl acyl carrier protein C acyltransferase | Decanoyl-ACP (n-C10:0ACP) + H+ + Malonyl-[acyl-carrier protein] => 3-Oxododecanoyl-[acyl-carrier protein] + Acyl carrier protein + CO2 | cytoplasm | 2.3.1.41 | COBRAProtein7 | -
3OAR120: 3R 3 Hydroxydodecanoyl acyl carrier proteinNADP oxidoreductase | 3-Oxododecanoyl-[acyl-carrier protein] + H+ + NADPH => (R)-3-Hydroxydodecanoyl-[acyl-carrier protein] + NADP+ | cytoplasm | 1.1.1.100 | COBRAProtein6 or COBRAProtein5 | -
3HAD120: 3R 3 Hydroxybutanoyl acyl carrier protein hydro lyase | (R)-3-Hydroxydodecanoyl-[acyl-carrier protein] => H2O + Trans-Dodec-2-enoyl-[acyl-carrier protein] | cytoplasm | 4.2.1.61 | COBRAProtein4 or COBRAProtein3 | -
EAR120x: Dodecanoyl acyl carrier protein malonyl CoA C acyltransferase | H+ + NADPH + Trans-Dodec-2-enoyl-[acyl-carrier protein] => Dodecanoyl-ACP (n-C12:0ACP) + NADP+ | cytoplasm | 1.3.1.9 | COBRAProtein171 | -
3OAS140: Dodecanoyl acyl carrier proteinmalonyl acyl carrier protein C acyltransferase | Dodecanoyl-ACP (n-C12:0ACP) + H+ + Malonyl-[acyl-carrier protein] => 3-Oxotetradecanoyl-[acyl-carrier protein] + Acyl carrier protein + CO2 | cytoplasm | 2.3.1.41 | COBRAProtein7 | -
3OAR140: 3R 3 Hydroxytetradecanoyl acyl carrier proteinNADP oxidoreductase | 3-Oxotetradecanoyl-[acyl-carrier protein] + H+ + NADPH => (R)-3-Hydroxytetradecanoyl-[acyl-carrier protein] + NADP+ | cytoplasm | 1.1.1.100 | COBRAProtein6 or COBRAProtein5 | -
3HAD140: 3R 3 Hydroxypalmitoyl acyl carrier protein hydro lyase | (R)-3-Hydroxytetradecanoyl-[acyl-carrier protein] => H2O + Trans-Tetradec-2-enoyl-[acyl-carrier protein] | cytoplasm | 4.2.1.61 | COBRAProtein4 or COBRAProtein3 | -
EAR140x: Tetradecanoyl acyl carrier proteinmalonyl CoA C acyltransferase | H+ + NADPH + Trans-Tetradec-2-enoyl-[acyl-carrier protein] => Myristoyl-ACP (n-C14:0ACP) + NADP+ | cytoplasm | 1.3.1.9 | COBRAProtein171 | -
3OAS160: Tetradecanoyl acyl carrier proteinmalonyl acyl carrier protein C acyltransferase | H+ + Malonyl-[acyl-carrier protein] + Myristoyl-ACP (n-C14:0ACP) => 3-Oxohexadecanoyl-[acyl-carrier protein] + Acyl carrier protein + CO2 | cytoplasm | 2.3.1.41 | COBRAProtein7 | -
3OAR160: 3R 3 Hydroxypalmitoyl acyl carrier proteinNADP oxidoreductase | 3-Oxohexadecanoyl-[acyl-carrier protein] + H+ + NADPH => R-3-hydroxypalmitoyl-[acyl-carrier protein] + NADP+ | cytoplasm | 1.1.1.100 | COBRAProtein6 or COBRAProtein5 | -
3HAD160: 3R 3 Hydroxypalmitoyl acyl carrier protein hydro lyase | R-3-hydroxypalmitoyl-[acyl-carrier protein] => H2O + Trans-Hexadec-2-enoyl-[acyl-carrier protein] | cytoplasm | 4.2.1.61 | COBRAProtein4 or COBRAProtein3 | -
EAR160x: Hexadecanoyl acyl carrier proteinmalonyl CoA C acyltransferase | H+ + NADPH + Trans-Hexadec-2-enoyl-[acyl-carrier protein] => NADP+ + Palmitoyl-[acp] | cytoplasm | 1.3.1.9 | COBRAProtein171 | -
3OAS180: Hexadecanoyl acyl carrier proteinmalonyl acyl carrier protein C acyltransferase | H+ + Malonyl-[acyl-carrier protein] + Palmitoyl-[acp] => 3-Oxooctadecanoyl-[acyl-carrier protein] + Acyl carrier protein + CO2 | cytoplasm | 2.3.1.41 | COBRAProtein7 | -
3OAR180: 3R 3 Hydroxyoctadecanoyl acyl carrier proteinNADP oxidoreductase | 3-Oxooctadecanoyl-[acyl-carrier protein] + H+ + NADPH => (R)-3-Hydroxyoctadecanoyl-[acyl-carrier protein] + NADP+ | cytoplasm | 1.1.1.100 | COBRAProtein6 or COBRAProtein5 | -
3HAD180: 3R 3 Hydroxyoctadecanoyl acyl carrier protein hydro lyase | (R)-3-Hydroxyoctadecanoyl-[acyl-carrier protein] => H2O + Trans-octadec-2-enoyl-[acyl-carrier protein] | cytoplasm | 4.2.1.61 | COBRAProtein4 or COBRAProtein3 | -
EAR180x: Octadecanoyl acyl carrier proteinmalonyl CoA C acyltransferase | H+ + NADPH + Trans-octadec-2-enoyl-[acyl-carrier protein] => NADP+ + Octadecanoyl-ACP (n-C18:0ACP) | cytoplasm | 1.3.1.9 | COBRAProtein171 | -
T2OCTDAI: Fatty acid enoyl isomerase (FabM reaction 181) | Trans-octadec-2-enoyl-[acyl-carrier protein] <=> Cis Octadec 2 enoyl acyl carrier protein | cytoplasm | - | - | -
ACOATA: Acetyl CoA ACP transacylase | Acyl carrier protein + Acetyl-CoA <=> Acetyl-ACP + CoA | cytoplasm | 2.3.1.38 | COBRAProtein28 | -
KAS14: Acyl-[acyl-carrier-protein]:malonyl-[acyl-carrier-protein] C-acyltransferase (decarboxylating) | Acetyl-ACP + H+ + Malonyl-[acyl-carrier protein] => Acyl carrier protein + Acetoacetyl-ACP + CO2 | cytoplasm | 2.3.1.41 | COBRAProtein287 | -
MCOATA: Malonyl CoAacyl carrier protein S malonyltransferase | Acyl carrier protein + Malonyl-CoA => CoA + Malonyl-[acyl-carrier protein] | cytoplasm | 2.3.1.39 | COBRAProtein308 | -
3OAS100: Octanoyl acyl carrier proteinmalonyl acyl carrier protein C acyltransferase decarboxylating | H+ + Malonyl-[acyl-carrier protein] + Octanoyl-ACP (n-C8:0ACP) => 3-Oxodecanoyl-[acyl-carrier protein] + Acyl carrier protein + CO2 | cytoplasm | 2.3.1.41 | COBRAProtein7 | -
3OAR100: 3R 3 Hydroxydecanoyl acyl carrier proteinNADP oxidoreductase | 3-Oxodecanoyl-[acyl-carrier protein] + H+ + NADPH => (R)-3-Hydroxydecanoyl-[acyl-carrier protein] + NADP+ | cytoplasm | 1.1.1.100 | COBRAProtein6 or COBRAProtein5 | -
3OAS60: Butyryl acyl carrier proteinmalonyl acyl carrier proteinC acyltransferase decarboxylating | Butyryl-ACP (n-C4:0ACP) + H+ + Malonyl-[acyl-carrier protein] => 3-Oxohexanoyl-[acyl-carrier protein] + Acyl carrier protein + CO2 | cytoplasm | 2.3.1.41 | COBRAProtein7 | -
3OAR60: 3R 3 Hydroxyhexanoyl acyl carrier proteinNADP oxidoreductase | 3-Oxohexanoyl-[acyl-carrier protein] + H+ + NADPH => (R)-3-Hydroxyhexanoyl-[acyl-carrier protein] + NADP+ | cytoplasm | 1.1.1.100 | COBRAProtein6 or COBRAProtein5 | -
3HAD60: 3R 3 Hydroxybutanoyl acyl carrier protein hydro lyase | (R)-3-Hydroxyhexanoyl-[acyl-carrier protein] => H2O + Trans-Hex-2-enoyl-[acyl-carrier protein] | cytoplasm | 4.2.1.58 | COBRAProtein4 or COBRAProtein3 | -
EAR60x: Hexanoyl acyl carrier proteinmalonyl CoA C acyltransferase | H+ + NADPH + Trans-Hex-2-enoyl-[acyl-carrier protein] => Hexanoyl-ACP (n-C6:0ACP) + NADP+ | cytoplasm | 1.3.1.9 | COBRAProtein171 | -
3OAS80: Hexanoyl acyl carrier proteinmalonyl acyl carrier protein C acyltransferase | H+ + Hexanoyl-ACP (n-C6:0ACP) + Malonyl-[acyl-carrier protein] => 3-Oxooctanoyl-[acyl-carrier protein] + Acyl carrier protein + CO2 | cytoplasm | 2.3.1.41 | COBRAProtein7 | -
3OAR80: 3R 3 Hydroxyoctanoyl acyl carrier proteinNADP oxidoreductase | 3-Oxooctanoyl-[acyl-carrier protein] + H+ + NADPH => (R)-3-Hydroxyoctanoyl-[acyl-carrier protein] + NADP+ | cytoplasm | 1.1.1.100 | COBRAProtein6 or COBRAProtein5 | -
3HAD80: 3R 3 Hydroxybutanoyl acyl carrier protein hydro lyase | (R)-3-Hydroxyoctanoyl-[acyl-carrier protein] => H2O + Trans-Oct-2-enoyl-[acyl-carrier protein] | cytoplasm | 4.2.1.58 | COBRAProtein4 or COBRAProtein3 | -
EAR80x: Octanoyl acyl carrier proteinmalonyl CoA C acyltransferase | H+ + NADPH + Trans-Oct-2-enoyl-[acyl-carrier protein] => NADP+ + Octanoyl-ACP (n-C8:0ACP) | cytoplasm | 1.3.1.9 | COBRAProtein171 | -
FA80ACPHi: fatty-acyl-ACP hydrolase | H2O + Octanoyl-ACP (n-C8:0ACP) => Acyl carrier protein + H+ + Octanoate (n-C8:0) | cytoplasm | 3.1.2.14 | COBRAProtein175 | -
KAS15: beta-ketoacyl-ACP synthase III | Acetyl-CoA + H+ + Malonyl-[acyl-carrier protein] => Acetoacetyl-ACP + CO2 + CoA | cytoplasm | 2.3.1.41 | COBRAProtein28 or COBRAProtein287 | -
3OAR40: 3R 3 Hydroxybutanoyl acyl carrier proteinNADP oxidoreductase | Acetoacetyl-ACP + H+ + NADPH => 3R 3 Hydroxybutanoyl acyl carrier protein + NADP+ | cytoplasm | 1.1.1.100 | COBRAProtein6 or COBRAProtein5 | -
3HAD40: 3R 3 Hydroxybutanoyl acyl carrier protein hydro lyase | 3R 3 Hydroxybutanoyl acyl carrier protein => But-2-enoyl-[acyl-carrier protein] + H2O | cytoplasm | 4.2.1.58 | COBRAProtein4 or COBRAProtein3 | -
EAR40x: Butyryl acyl carrier proteinmalonyl CoA C acyltransferase | But-2-enoyl-[acyl-carrier protein] + H+ + NADPH => Butyryl-ACP (n-C4:0ACP) + NADP+ | cytoplasm | 1.3.1.9 | COBRAProtein171 | -
3OAS121: 3-oxoacyl-[acyl-carrier-protein] synthase (n-C12:1) | dec3eACP + H+ + Malonyl-[acyl-carrier protein] => 3oddec5eACP + Acyl carrier protein + CO2 | cytoplasm | 2.3.1.41 | COBRAProtein287 | -
3OAR121: 3-oxoacyl-[acyl-carrier-protein] reductase (n-C12:1) | 3oddec5eACP + NADPH => 3hddec5eACP + H+ + NADP+ | cytoplasm | 1.1.1.100 | COBRAProtein5 or COBRAProtein6 | -
3HAD121: 3-hydroxyacyl-[acyl-carrier-protein] dehydratase (n-C12:1) | 3hddec5eACP => H2O + t3ddec5eACP | cytoplasm | 4.2.1.61 | COBRAProtein3 | -
EAR121x: enoyl-[acyl-carrier protein] reductase II | H+ + NADH + t3ddec5eACP => Cis-dodec-5-enoyl-[acyl-carrier protein] (n-C12:1) + NAD+ | cytoplasm | 1.3.1.9 | COBRAProtein339 | -
3OAS141: 3-oxoacyl-[acyl-carrier-protein] synthase (n-C14:1) | Cis-dodec-5-enoyl-[acyl-carrier protein] (n-C12:1) + H+ + Malonyl-[acyl-carrier protein] => 3-oxo-cis-myristol-7-eoyl-[acyl-carrier protein] + Acyl carrier protein + CO2 | cytoplasm | 2.3.1.41 | COBRAProtein287 | -
3OAR141: 3-oxoacyl-[acyl-carrier-protein] reductase (n-C14:1) | 3-oxo-cis-myristol-7-eoyl-[acyl-carrier protein] + H+ + NADPH => (R)-3-hydroxy-cis-myristol-7-eoyl-[acyl-carrier protein] + NADP+ | cytoplasm | 1.1.1.100 | COBRAProtein5 or COBRAProtein6 | -
3HAD141: 3-hydroxyacyl-[acyl-carrier-protein] dehydratase (n-C14:1) | (R)-3-hydroxy-cis-myristol-7-eoyl-[acyl-carrier protein] => H2O + Trans-3-cis-7-myristoleoyl-[acyl-carrier protein] | cytoplasm | 4.2.1.61 | COBRAProtein3 | -
EAR141x: enoyl-[acyl-carrier protein] reductase II | H+ + NADH + Trans-3-cis-7-myristoleoyl-[acyl-carrier protein] => NAD+ + Cis-tetradec-7-enoyl-[acyl-carrier protein] (n-C14:1) | cytoplasm | 1.3.1.9 | COBRAProtein339 | -
3OAS161: 3-oxoacyl-[acyl-carrier-protein] synthase (n-C16:1) | H+ + Malonyl-[acyl-carrier protein] + Cis-tetradec-7-enoyl-[acyl-carrier protein] (n-C14:1) => 3-oxo-cis-palm-9-eoyl-[acyl-carrier protein] + Acyl carrier protein + CO2 | cytoplasm | 2.3.1.41 | COBRAProtein287 | -
3OAR161: 3-oxoacyl-[acyl-carrier-protein] reductase (n-C16:1) | 3-oxo-cis-palm-9-eoyl-[acyl-carrier protein] + H+ + NADPH => (R)-3-hydroxy-cis-palm-9-eoyl-[acyl-carrier protein] + NADP+ | cytoplasm | 1.1.1.100 | COBRAProtein5 or COBRAProtein6 | -
3HAD161: 3-hydroxyacyl-[acyl-carrier-protein] dehydratase (n-C16:1) | (R)-3-hydroxy-cis-palm-9-eoyl-[acyl-carrier protein] => H2O + Trans-3-cis-9-palmitoleoyl-[acyl-carrier protein] | cytoplasm | 4.2.1.61 | COBRAProtein3 | -
EAR161x: enoyl-[acyl-carrier protein] reductase II | H+ + NADH + Trans-3-cis-9-palmitoleoyl-[acyl-carrier protein] => Hexadecanoyl acyl carrier protein + NAD+ | cytoplasm | 1.3.1.9 | COBRAProtein339 | -
3OAS181: 3-oxoacyl-[acyl-carrier-protein] synthase (n-C18:1) | H+ + Hexadecanoyl acyl carrier protein + Malonyl-[acyl-carrier protein] => 3ococtd9eACP + Acyl carrier protein + CO2 | cytoplasm | 2.3.1.41 | COBRAProtein287 | -
3OAR181: 3-oxoacyl-[acyl-carrier-protein] reductase (n-C18:1) | 3ococtd9eACP + NADPH => 3hcoctd9eACP + H+ + NADP+ | cytoplasm | 1.1.1.100 | COBRAProtein5 or COBRAProtein6 | -
3HAD181: 3-hydroxyacyl-[acyl-carrier-protein] dehydratase (n-C18:1) | 3hcoctd9eACP => H2O + t3c9octdeACP | cytoplasm | 4.2.1.61 | COBRAProtein3 | -
EAR181x2: enoyl-[acyl-carrier protein] reductase II | H+ + NADH + t3c9octdeACP => NAD+ + Cis-octadec-9-enoyl-[acyl-carrier protein] (n-C18 1) | cytoplasm | 1.3.1.9 | COBRAProtein339 | -
3OAS181v: 3-oxoacyl-[acyl-carrier-protein] synthase (n-C18:1) | H+ + Hexadecanoyl acyl carrier protein + Malonyl-[acyl-carrier protein] => 3-oxo-cis-vacc-11-enoyl-[acyl-carrier protein] + Acyl carrier protein + CO2 | cytoplasm | 2.3.1.41 | COBRAProtein287 | -
3OAR181v: 3-oxoacyl-[acyl-carrier-protein] reductase (n-C18:1) | 3-oxo-cis-vacc-11-enoyl-[acyl-carrier protein] + H+ + NADPH => (R)-3-hydroxy-cis-vacc-11-enoyl-[acyl-carrier protein] + NADP+ | cytoplasm | 1.1.1.100 | COBRAProtein5 or COBRAProtein6 | -
3HAD181v: 3-hydroxyacyl-[acyl-carrier-protein] dehydratase (n-C18:1) | (R)-3-hydroxy-cis-vacc-11-enoyl-[acyl-carrier protein] => H2O + Trans-3-cis-11-vacceoyl-[acyl-carrier protein] | cytoplasm | 4.2.1.59 | COBRAProtein3 | -
EAR181x: enoyl-[acyl-carrier protein] reductase II | H+ + NADH + Trans-3-cis-11-vacceoyl-[acyl-carrier protein] => cvaceACP + NAD+ | cytoplasm | 1.3.1.9 | COBRAProtein339 | -
FA161ACPHi: fatty-acyl-ACP hydrolase | H2O + Hexadecanoyl acyl carrier protein => Acyl carrier protein + H+ + Hexadecenoate (n-C16:1) | cytoplasm | 3.1.2.14 | COBRAProtein175 | -
FA141ACPHi: fatty-acyl-ACP hydrolase | H2O + Cis-tetradec-7-enoyl-[acyl-carrier protein] (n-C14:1) => Acyl carrier protein + H+ + Tetradecenoate (n-C14:1) | cytoplasm | 3.1.2.14 | COBRAProtein175 | -
FA160ACPHi: fatty-acyl-ACP hydrolase | H2O + Palmitoyl-[acp] => Acyl carrier protein + H+ + Hexadecanoate (n-C16:0) | cytoplasm | 3.1.2.14 | COBRAProtein175 | -
T2PALMAI: Fatty acid enoyl isomerase (FabM reaction) | Trans-Hexadec-2-enoyl-[acyl-carrier protein] <=> Cis Hexadec 2 enoyl acyl carrier protein | cytoplasm | - | - | -
FA140ACPHi: fatty-acyl-ACP hydrolase | H2O + Myristoyl-ACP (n-C14:0ACP) => Acyl carrier protein + H+ + Tetradecanoate (n-C14:0) | cytoplasm | 3.1.2.14 | COBRAProtein175 | -
FA120ACPHi: fatty-acyl-ACP hydrolase | Dodecanoyl-ACP (n-C12:0ACP) + H2O => Acyl carrier protein + Dodecanoate (n-C12:0) + H+ | cytoplasm | 3.1.2.14 | COBRAProtein175 | -
FA100ACPHi: fatty-acyl-ACP hydrolase | Decanoyl-ACP (n-C10:0ACP) + H2O => Acyl carrier protein + Decanoate (n-C10:0) + H+ | cytoplasm | 3.1.2.14 | COBRAProtein175 | -
BTNCC: biotin carboxyl carrier protein carbon dioxide ligase ADP forming | ATP + Holo-carboxylase + Bicarbonate => ADP + Carboxybiotin-carboxyl-carrier protein + H+ + Phosphate | cytoplasm | 6.3.4.14 | COBRAProtein92 and COBRAProtein498 and COBRAProtein499 | -
ACCOACDL: Acetyl CoA carbon dioxide ligase ADP forming | Acetyl-CoA + Carboxybiotin-carboxyl-carrier protein => Holo-carboxylase + Malonyl-CoA | cytoplasm | 6.4.1.2 | COBRAProtein508 and COBRAProtein507 | -
KAS2: b-ketoacyl synthetase (n-C14:0) | Acetyl-CoA + 17 H+ + 6 Malonyl-CoA + 12 NADPH => 6 CO2 + 7 CoA + 5 H2O + 12 NADP+ + Tetradecanoate (n-C14:0) | cytoplasm | 2.3.1.41 | COBRAProtein287 | -
KAS7: b-ketoacyl synthetase (n-C16:1) | Acetyl-CoA + 19 H+ + 7 Malonyl-CoA + 13 NADPH => 7 CO2 + 8 CoA + 6 H2O + Hexadecenoate (n-C16:1) + 13 NADP+ | cytoplasm | 2.3.1.41 | COBRAProtein287 | -
KAS8: b-ketoacyl synthetase (palmitate, n-C16:0) | Acetyl-CoA + 20 H+ + 7 Malonyl-CoA + 14 NADPH => 7 CO2 + 8 CoA + 6 H2O + Hexadecanoate (n-C16:0) + 14 NADP+ | cytoplasm | 2.3.1.41 | COBRAProtein287 | -